Proposed model of selected miRNA action on the regulatory T cell pathway
Potential Inhibitory Influence of miRNA 210 on Regulatory T Cells during Epicutaneous Chemical Sensitization. Carrie Mae Long, et al. Genes (Basel). 2017 Jan;8(1):9. PMC5295004, Figure 8

Proposed model of selected miRNA action on the regulatory T cell pathway. Integral components of the Treg activation pathway are highlighted alongside putative direct targets or key players indirectly impacted by miRNA-210 (indicated by *), -31 (indicated by +), and -155 (indicated by $). Legend: CD28, Cluster of differentiation 28; CD25, IL-2 receptor alpha (in complex with IL-2Rβ and γc); CTLA4, Cytotoxic T-lymphocyte associated protein 4; Foxp3, Forkhead box P3; P, Phosphate group; Runx3, Runt related transcription factor 3; Smad5, Mothers against decapentaplegic homolog 5; Stat5, Signal transducer and activator of transcription 5, TCR, T cell receptor; TDI-hp, Toluene diisocyanate haptenated complex; TGF-β1, Transforming growth factor beta 1.

Text mining of the figure suggests these Homo sapiens genes: SMAD5, FOXP3, RUNX3, CD28, CTLA4
